Pathway: L-fucose metabolism
Organism: Glaesserella parasuis serovar 5 (strain SH0165) (Haemophilus parasuis)

Class: Carbohydrate metabolism

Member: L-fucose mutarotase, gene fucU (HAPS_1528), UniProt B8F6Y2, EC 5.1.3.29
  alpha-L-fucose = beta-L-fucose [RHEA:25580]
  Location: Cytoplasm
  Function: Involved in the anomeric conversion of L-fucose.
  Evidence for the pathway: by sequence model
